Equation: a 3beta-hydroxysteroid + a triacylglycerol = a 3beta-hydroxysteroid ester + a diacylglycerol
Left side:
- a 3beta-hydroxysteroid [3β-hydroxy steroid]: CHEBI:36836; formula C19H31OR, charge 0; SMILES *C1CCC2C3CCC4C[C@@H](O)CCC4(C)C3CCC12C
- a triacylglycerol [triglyceride]: CHEBI:17855; formula C6H5O6R3, charge 0; SMILES [1*]C(=O)OCC(COC([3*])=O)OC([2*])=O
Right side:
- a 3beta-hydroxysteroid ester [3β-hydroxysterol ester]: CHEBI:13610; formula C20H30O2R2, charge 0; SMILES *C(=O)O[C@H]1CCC2(C)C(CCC3C4CCC(*)C4(C)CCC32)C1
- a diacylglycerol [diglyceride]: CHEBI:18035; formula C5H6O5R2, charge 0; SMILES *OCC(CO*)O*
Reaction SMILES (left to right): *C1CCC2C3CCC4C[C@@H](O)CCC4(C)C3CCC12C.[1*]C(=O)OCC(COC([3*])=O)OC([2*])=O>>*C(=O)O[C@H]1CCC2(C)C(CCC3C4CCC(*)C4(C)CCC32)C1.*OCC(CO*)O*
Status: approved, chemically balanced.
General form of 2 reaction(s):
- a 3beta-hydroxysteroid + a triacylglycerol = a 3beta-hydroxysteroid ester + a 1,2-diacylglycerol (RHEA:78195)
- a 3beta-hydroxysteroid + a triacylglycerol = a 3beta-hydroxysteroid ester + a 1,3-diacylglycerol (RHEA:78199)

Enzyme classification: EC 2.3.1.77, triacylglycerol--sterol O-acyltransferase
Gene Ontology function: GO:0047197 triglyceride-sterol O-acyltransferase activity
Cross-references: KEGG R04055
Comment: Published in: Zimowski, J. and Wojciechowski, Z.A. Acyl donors for sterol esterification by cell-free preparations from Sinapis alba roots. Phytochemistry 20 (1981) 1799–1803.
Rhea entry RHEA:16897.
